Reaction: 2-dehydro-3-deoxy-L-arabinonate hydro-lyase
KEGG reaction R02278

Equation
2-Dehydro-3-deoxy-L-arabinonate <=> 2,5-Dioxopentanoate + H2O

Compounds
- H2O (C00001, H2O)
- 2,5-Dioxopentanoate (C00433, C5H6O4)
- 2-Dehydro-3-deoxy-L-arabinonate (C00684, C5H8O5)

Substrate-product pairs
- 2,5-Dioxopentanoate / 2-Dehydro-3-deoxy-L-arabinonate (RC00429)

Pathways
- Ascorbate and aldarate metabolism (map00053)
- Metabolic pathways (map01100)

Enzymes
- 2-dehydro-3-deoxy-L-arabinonate dehydratase (EC 4.2.1.43)

Orthologs
- 2-keto-3-deoxy-L-arabinonate dehydratase (araD, K13876)

Cross-references
- RHEA: 17204
